Reaction: 2-chloro-2-(2-chloro-5-oxofuran-2-yl)acetate = H(+) + (2Z,4Z)-2,3-dichloromuconate
Mass and charge balanced.
Compounds:
- 2-chloro-2-(2-chloro-5-oxofuran-2-yl)acetate (MNXM164120; metacycM:CPD-18476), C6H3Cl2O4, charge -1, SMILES O=C1C=CC(Cl)(C(Cl)C(=O)[O-])O1
- H(+) (MNXM1; mnx:PROTON), H, charge 1, SMILES [H+]
- (2Z,4Z)-2,3-dichloromuconate (MNXM9753; chebi:91011), C6H2Cl2O4, charge -2, SMILES O=C([O-])/C=C\C(Cl)=C(\Cl)C(=O)[O-]

The same reaction in each source database:
- MetaCyc: 2-chloro-2-(2-chloro-5-oxofuran-2-yl)acetate <=> 2,3-dichloro-cis,cis-muconate + H+
- ModelSEED: 2-chloro-2-(2-chloro-5-oxofuran-2-yl)acetate = H+ + 2,3-dichloro-cis,cis-muconate

Names: chloromuconate cycloisomerase
EC numbers: 5.5.1.7 (chloromuconate cycloisomerase)
Source identifiers: MetaCyc RXN-9886, ModelSEED rxn41454
MetaNetX MNXR123054
